Drug: Aminopentamide sulfate (USP)
KEGG drug D09703

## Properties
  Formula: C19H24N2O. H2SO4
  Exact mass: 394.1562
  Mol weight: 394.49

## Efficacy
  Antispasmodic (veterinary)

## Cross-references
  PubChem: 124490443
  LigandBox: D09703
